Schematic representations of potential signaling pathways involved in serum-deprived retinal ganglion cell-5 cells
Microarray reveals complement components are regulated in the serum-deprived rat retinal ganglion cell line. Abdelnaby Khalyfa, et al. Mol Vis. 2007;13:293-308. PMC2645904, F3

Schematic representations of potential signaling pathways involved in serum-deprived retinal ganglion cell-5 cells. Pathways were identified by incorporating the microarray results (differentially expressed genes identified at 8, 24, 48, and 96 h of serum deprivation) into PathwayAssist software. The pathway connects the proteins (blue color) and cell processes together. Three major biological processes of cell survival, apoptosis, and DNA fragmentation, regulated by these genes are represented by yellow color squares.

Candidate Homo sapiens genes, from OCR of the figure and alias matching: ETS1, PPARGC1A, TEAD2, ALB, ACADM, PPARA, FOS, RXRA, IFNG, DNASE1, EGF, KCNJ1, TGFB2, UXS1
